Drug: Levamlodipine maleate (USAN)
KEGG drug D11723
Also called: Conjupri (TN)

[Properties]
- Formula: C20H25ClN2O5. C4H4O4
- Exact mass: 524.1562
- Mol weight: 524.95

[Efficacy]
- Antihypertensive

[Diseases]
- Hypertension

[Targets]
- CACNA1-L

[Pathways of the targets]
- Calcium signaling pathway (hsa04020)
- Cardiac muscle contraction (hsa04260)
- Adrenergic signaling in cardiomyocytes (hsa04261)
- Vascular smooth muscle contraction (hsa04270)

[Classification]
- Anatomical Therapeutic Chemical (ATC) classification > C CARDIOVASCULAR SYSTEM > C08 CALCIUM CHANNEL BLOCKERS > C08C SELECTIVE CALCIUM CHANNEL BLOCKERS WITH MAINLY VASCULAR EFFECTS > C08CA Dihydropyridine derivatives > C08CA17 Levamlodipine
- USP drug classification > Cardiovascular Agents > Calcium Channel Blocking Agents, Dihydropyridines > Levamlodipine
- Target-based classification of drugs > Ion channels > Voltage-gated ion channels > Calcium channels > CACNA1-L

[Comment]
- Dihydropyridine derivative
- ATC code: C08CA17
- Chemical structure group: DG03091
- Product (DG03091): D11723<US>

[Cross-references]
- CAS: 135969-53-8
- PubChem: 405226589
